BMP6
Organism: Homo sapiens
Identifier: P22004
Protein name: Bone morphogenetic protein 6

Regulation collected from pathway and interaction resources:
BMPR1A (Bone morphogenetic protein receptor type-1A) acts on BMP6 [CellCall, HINT, HPRD, PhosphoPoint, Wang; PMID 10504300, 11401330, 18070108]
BMPR1B (Bone morphogenetic protein receptor type-1B) acts on BMP6 [CellCall, HPRD, PhosphoPoint, Wang; PMID 10504300, 11401330]
ACVR2A (Activin receptor type-2A) acts on BMP6 [HPRD, PhosphoPoint; PMID 10504300]
BMPR2 (Bone morphogenetic protein receptor type-2) acts on BMP6 [CellCall, HPRD, PhosphoPoint, Wang; PMID 11401330]
Signalling regulators without a cited paper, each inhibits BMP6: BMP3, LEFTY1, LEFTY2 [CellChatDB-cofactors]; CHRD, NOG [CellChatDB-cofactors, KEGG-MEDICUS, Wang]; GREM1, GREM2, NBL1 [CellChatDB-cofactors, KEGG-MEDICUS]
Signalling regulators without a cited paper, each activates BMP6: GLI1, GLI2, GLI3 [Wang]
ESR1 (Estrogen receptor) induces transcription of BMP6 [ExTRI, PAZAR, RegNetwork, TRED, DoRothEA confidence A; PMID 15040833, 16232348, 17574840]
AR (Androgen receptor) regulates transcription of BMP6 [HTRIdb; PMID 20610535]
SMAD4 (SMAD family member 4) represses transcription of BMP6 [GOA; PMID 18539898]
hsa-miR-22-3p targets the mRNA of BMP6 [miRTarBase; PMID 24163368]
hsa-miR-765 targets the mRNA of BMP6 [miRTarBase; PMID 32059748]

Intercellular roles and location: extracellular, intracellular, ligand, secreted
SignaLink pathways: TGF